MNXR177860: trans-keto-meroacyl transferase

Reaction: trans-keto-meroacyl-pks13 (MNXM683735) = trans-keto-meroacyl-pks13-ks (MNXM683736)
Not balanced or not checked.
Compounds:
- trans-keto-meroacyl-pks13 (MNXM683735; seedM:cpd28638)
- trans-keto-meroacyl-pks13-ks (MNXM683736; seedM:cpd28639)
EC numbers: 2.1.1.-

The same reaction in each source database:
- ModelSEED rxn26710 (trans-keto-meroacyl transferase; RXN1G-867.c): trans-keto-meroacyl-pks13 = trans-keto-meroacyl-pks13-ks
